FASTKD2
Type: protein
Organism: Homo sapiens
Identifier: Q9NYY8
Protein name: FAST kinase domain-containing protein 2, mitochondrial

Curated causal relations that act on it:
- DHX30 (ATP-dependent RNA helicase DHX30) represses the expression of FASTKD2 by transcriptional regulation (indirect).
  Evidence (PMID 25683715; Homo sapiens): DHX30 siRNA treatment resulted in an increase of FASTKD2 levels, and FASTKD5 was increased in cells treated with siRNA for GRSF1.